Pathway figure: Generation of inner ear organoids from mESCsProtocol for stepwise differentiation of mouse embryonic stem cells into inner ear sensory epithelia containing sensory hair cells and supporting cells
Paper: Protocol for vibratome sectioning, immunofluorescence, and S-phase labeling of inner ear organoids. Jiayi Wu, et al. STAR Protoc. 2025 Sep 19;6(3). PMC12392772, F1

Caption: Generation of inner ear organoids from mESCsProtocol for stepwise differentiation of mouse embryonic stem cells into inner ear sensory epithelia containing sensory hair cells and supporting cells. ESC, embryonic stem cell. ME, mesendoderm. DE, definitive ectoderm. NNE, non-neural ectoderm. EPI, epidermis. PPE, preplacodal ectoderm. OPV, otic prosensory vesicle. SEV, sensory epithelia vesicle. ‘’ indicates pathway activation and ‘’ indicates pathway inhibition
